Relations of Homo sapiens BNIP3P4 in Comparative Toxicogenomics Database, through Pathway Commons

BNIP3P4 is affected by benzo[a]pyrene [PMID 32234424].